A drug

[Properties]
* Formula: C267H404N72O78S6
* Exact mass: 6058.8184
* Mol weight: 6062.90
* Type: Peptide
* Sequence: (A chain) Gly Ile Val Glu Gln Cys Cys Thr Ser Ile Cys Ser Leu Tyr Gln Leu Glu Asn Tyr Cys Gly (B chain) Phe Val Asn Gln His Leu Cys Gly Ser His Leu Val Glu Ala Leu Tyr Leu Val Cys Gly Glu Arg Gly Phe Phe Tyr Thr Pro Lys Thr Arg Arg (Disulfide bridge: A6-A11, A7-B7, A20-B19)

[Efficacy]
* Antidiabetic, Insulin receptor agonist

[Diseases]
* Diabetes mellitus

[Targets]
* INSR (CD220)

[Pathways of the targets]
* Insulin signaling pathway (hsa04910)
* Type II diabetes mellitus (hsa04930)

[Interactions]
* CYP induction: CYP1A2

[Class]
* Antidiabetic agent
* DG01636  Insulin preparation
* DG01797  Insulin analog, long-acting
* Metabolizing enzyme inducer
* DG01637  CYP1A2 inducer

The drug described above: Insulin glargine (USAN/INN)
KEGG drug D03250
Also called: Insulin glargine (genetical recombination) (JP19); Insulin glargine (genetical recombination) [Insulin glargin biosimilar 1] (JAN); Insulin glargine (genetical recombination) [Insulin glargin biosimilar 2] (JAN); Insulin glargine-yfgn; Lantus (TN)

[Classification]
* Anatomical Therapeutic Chemical (ATC) classification > A ALIMENTARY TRACT AND METABOLISM > A10 DRUGS USED IN DIABETES > A10A INSULINS AND ANALOGUES > A10AE Insulins and analogues for injection, long-acting > A10AE04 Insulin glargine
* USP drug classification > Blood Glucose Regulators > Insulins > Insulin, Long-acting > Insulin Glargine
* Therapeutic category of drugs in Japan > 2  Agents affecting individual organs > 24  Hormones > 249  Miscellaneous > 2492  Pancreatic hormones
* Drug groups > Antidiabetic agent > DG01636  Insulin preparation > DG01797  Insulin analog, long-acting
* Drug groups > Metabolizing enzyme inducer > DG01637  CYP1A2 inducer
* Drug classes > Antidiabetic agent > DG01636  Insulin preparation
* Target-based classification of drugs > Protein kinases > Receptor tyrosine kinases (RTK) > INSR family > INSR (CD220)
* Drugs listed in the Japanese Pharmacopoeia > Chemicals
* New drug approvals in the USA [br08319.html] > New molecular entities and new therapeutic biological products
* New drug approvals in Europe [br08329.html] > European public assessment reports (EPAR) authorised medicine
* New drug approvals in Japan [br08318.html] > Drugs with new active ingredients
* New drug approvals in the USA, Europe and Japan [br08328.html] > Approval dates by FDA, EMA and PMDA
* Drug metabolizing enzymes and transporters [br08309.html] > Drug metabolizing enzymes

[Comment]
* Therapeutic category: 2492
* ATC code: A10AE04
* Product: D03250<JP/US>
* Product (mixture): D11034<JP/US>

[Cross-references]
* CAS: 160337-95-1
* PubChem: 17397403
* J-GLOBAL: J2.173.686D
* » Japanese version   » Back
